Pathway figure: CLDN‐nuclear receptor signaling pathway
Paper: A Novel Tight Junction–Nuclear Receptor Signaling Pathway Regulating Cancer Progression. Kotaro Sugimoto, et al. Pathol Int. 2025 Jul 25;75(9). PMC12477565, F2

Caption: CLDN‐nuclear receptor signaling pathway. CLDN4 and CLDN6 activate Src family kinases (SFKs) in an adhesion‐dependent manner. SFKs sequentially activate PI3K and AKT. Nuclear receptors, including RARγ, ERα, LXRβ, and LRH1, are phosphorylated by AKT at serine residues near their ligand‐binding pockets, leading to altered transcriptional activity. This process induces epithelial differentiation in stem cells and promotes malignant phenotypes in various cancers
